Organism: Brucella abortus biovar 1 (strain 9-941)

Member: Thiazole synthase, gene thiG (BruAb1_0210), UniProt Q57FG5, EC 2.8.1.10
  [ThiS sulfur-carrier protein]-C-terminal-Gly-aminoethanethioate + 2-iminoacetate + 1-deoxy-D-xylulose 5-phosphate = [ThiS sulfur-carrier protein]-C-terminal Gly-Gly + 2-[(2R,5Z)-2-carboxy-4-methylthiazol-5(2H)-ylidene]ethyl phosphate + 2 H2O + H(+) [RHEA:26297]
  Location: Cytoplasm
  Function: Catalyzes the rearrangement of 1-deoxy-D-xylulose 5-phosphate (DXP) to produce the thiazole phosphate moiety of thiamine. Sulfur is provided by the thiocarboxylate moiety of the carrier protein ThiS. In vitro, sulfur can be provided by H(2)S.
  Evidence for the pathway: by sequence model

Pathway: thiamine diphosphate biosynthesis (cofactor biosynthesis) in Brucella abortus biovar 1 (strain 9-941).
